Reaction: coumermycin A1 (MNXM11161) = 2 5-Methyl-pyrrole-2-carboxyl-[pcp] (MNXM5559) + Coumermycin D (MNXM7202)
Not balanced or not checked.
Compounds:
- coumermycin A1 (MNXM11161; chebi:3907), C55H59N5O20, charge 0, SMILES CO[C@@H]1[C@@H](OC(=O)C2=CC=C(C)N2)[C@@H](O)[C@H](OC2=CC=C3C(O)=C(NC(=O)C4=C(C)C(C(=O)NC5=C(O)C6=C(OC5=O)C(C)=C(O[C@@H]5OC(C)(C)[C@H](OC)[C@@H](OC(=O)C7=CC=C(C)N7)[C@H]5O)C=C6)=CN4)C(=O)OC3=C2C)OC1(C)C
- 5-Methyl-pyrrole-2-carboxyl-[pcp] (MNXM5559; chebi:31137), C6H6NOS*, charge 0, SMILES [*]SC(=O)C1=CC=C(C)N1
- Coumermycin D (MNXM7202; chebi:31434), C43H49N3O18, charge 0, SMILES CO[C@@H]1[C@@H](O)[C@@H](O)[C@H](OC2=CC=C3C(O)=C(NC(=O)C4=CNC(C(=O)NC5=C(O)C6=CC=C(O[C@@H]7OC(C)(C)[C@H](OC)[C@@H](O)[C@H]7O)C(C)=C6OC5=O)=C4C)C(=O)OC3=C2C)OC1(C)C

The same reaction in each source database:
- ModelSEED: Coumermycin D + 2 5-Methyl-pyrrole-2-carboxyl-[pcp] = Coumermycin

Names: R06768

Source identifiers: ModelSEED rxn07166
MetaNetX MNXR135528
